Reactions of EC class 2.3.2 outside named pathways (BKMS-react) (part 1 of 2)

- agaritine gamma-glutamyltransferase (EC 2.3.2.9): N5-ethyl-L-glutamine + H2O = L-glutamate + ethylamine
   note: natural substrates
   ids: KEGG R02930; MetaCyc THEANINE-HYDROLASE-RXN; BRENDA BR22706,BS407248
- D-alanine gamma-glutamyltransferase (EC 2.3.2.14): L-glutamine + D-alanine = NH3 + gamma-L-glutamyl-D-alanine
   note: natural substrates
   ids: KEGG R01149; MetaCyc D-ALANINE-GAMMA-GLUTAMYLTRANSFERASE-RXN; BRENDA BR44108
- gamma-glutamyltransferase (EC 2.3.2.2): (5-L-glutamyl)-peptide + an amino acid = peptide + 5-L-Glu-Xaa
   note: natural substrates, generic
   ids: KEGG R04159; MetaCyc GAMMA-GLUTAMYLTRANSFERASE-RXN; BRENDA BR44110,BS374959
- aspartyltransferase (EC 2.3.2.7): L-asparagine + hydroxylamine = NH3 + beta-L-aspartylhydroxamate
   note: natural substrates
   ids: KEGG R01485; MetaCyc ASPARTYLTRANSFERASE-RXN; SABIO-RK 1658; BRENDA BR44115
- D-glutamyltransferase (EC 2.3.2.1): D-glutamine + D-glutamate = NH3 + gamma-D-glutamyl-D-glutamate
   note: D-glutamyltransferase catalyzes two reactions. The first is the transfer of a glutamyl residue from L- or D-glutamine to D-glutamate via a γ linkage, forming γ-glutamyl-D-glutamate, and the second is the transfer of additional glutamyl residues to γ-Glu-Glu peptides,  extending the polypeptide chain.; natural substrates
   ids: MetaCyc D-GLUTAMYLTRANSFERASE-RXN; BRENDA BR50365
- RBR-type E3 ubiquitin transferase (EC 2.3.2.31): [E2 ubiquitin-conjugating enzyme]-S-ubiquitinyl-L-cysteine + [RBR-type E3 ubiquitin transferase]-L-cysteine = [E2 ubiquitin-conjugating enzyme]-L-cysteine + [RBR-type E3 ubiquitin transferase]-S-ubiquitinyl-L-cysteine
   note: natural substrates, protein
   ids: MetaCyc RXN-19353; BRENDA BR52251
- RCR-type E3 ubiquitin transferase (EC 2.3.2.33): [E2 ubiquitin-conjugating enzyme]-S-ubiquitinyl-L-cysteine + [RCR-type E3 ubiquitin transferase]-L-cysteine = [E2 ubiquitin-conjugating enzyme]-L-cysteine + [RCR-type E3 ubiquitin transferase]-S-ubiquitinyl-L-cysteine
   note: natural substrates, protein
   ids: MetaCyc RXN-19963; BRENDA BR52992
- gamma-glutamyltransferase (EC 2.3.2.2): 5-L-glutamyl-4-nitroanilide + glycylglycine = 4-nitroaniline + 5-L-glutamylglycylglycine
   note: natural substrates
   ids: MetaCyc RXN-18093; BRENDA BS321634
- gamma-glutamyltransferase (EC 2.3.2.2): glutathione + Gly-Gly = L-cysteinylglycine + 5-L-glutamyl-Gly-Gly
   note: natural substrates
   ids: MetaCyc RXN-18092; BRENDA BS388816
- UDP-N-acetylmuramoylpentapeptide-lysine N6-alanyltransferase (EC 2.3.2.10): L-alanyl-tRNAAla + UDP-N-acetyl-alpha-D-muramoyl-L-alanyl-D-glutamyl-L-lysyl-D-alanyl-D-alanine = tRNAAla + UDP-N-acetyl-alpha-D-muramoyl-L-alanyl-D-glutamyl-N6-(L-alanyl)-L-lysyl-D-alanyl-D-alanine
   note: natural substrates
   ids: KEGG R04613; SABIO-RK 12119; BRENDA BR44104
- alanylphosphatidylglycerol synthase (EC 2.3.2.11): L-alanyl-tRNAAla + phosphatidylglycerol = tRNAAla + 3-O-L-alanyl-1-O-phosphatidylglycerol
   note: natural substrates, nucleotide
   ids: KEGG R03039; BRENDA BR44105
- protein-glutamine gamma-glutamyltransferase (EC 2.3.2.13): protein glutamine + alkylamine = protein N5-alkylglutamine + NH3
   note: natural substrates, generic
   ids: KEGG R03983; BRENDA BR44107
- glutathione gamma-glutamylcysteinyltransferase (EC 2.3.2.15): glutathione + [Glu(-Cys)]n-Gly = Gly + [Glu(-Cys)]n+1-Gly
   note: natural substrates
   ids: KEGG R03956; SABIO-RK 3695; BRENDA BR44109
- lysyltransferase (EC 2.3.2.3): L-lysyl-tRNALys + phosphatidylglycerol = tRNALys + 3-O-L-lysyl-1-O-phosphatidylglycerol
   note: natural substrates, nucleotide
   ids: KEGG R03771; BRENDA BR44111
- glutaminyl-peptide cyclotransferase (EC 2.3.2.5): L-glutaminyl-peptide = 5-oxoprolyl-peptide + NH3
   note: natural substrates, generic
   ids: KEGG R04058; BRENDA BR44113
- lysine/arginine leucyltransferase (EC 2.3.2.6): L-leucyl-tRNALeu + N-terminal L-lysyl-[protein] = tRNALeu + N-terminal L-leucyl-L-lysyl-[protein]
   note: natural substrates, nucleotide, protein
   ids: BRENDA BR44114
- agaritine gamma-glutamyltransferase (EC 2.3.2.9): agaritine + acceptor = 4-hydroxymethylphenylhydrazine + gamma-L-glutamyl-acceptor
   note: natural substrates, generic
   ids: KEGG R03609; BRENDA BR44117
- cyclo(L-leucyl-L-phenylalanyl) synthase (EC 2.3.2.20): L-leucyl-tRNALeu + L-phenylalanyl-tRNAPhe = tRNALeu + tRNAPhe + cyclo(L-leucyl-L-phenylalanyl)
   note: natural substrates, nucleotide
   ids: BRENDA BR50537
- cyclo(L-leucyl-L-leucyl) synthase (EC 2.3.2.22): 2 L-leucyl-tRNALeu = 2 tRNALeu + cyclo(L-leucyl-L-leucyl)
   note: natural substrates, nucleotide
   ids: BRENDA BR50539
- lysine/arginine leucyltransferase (EC 2.3.2.6): L-leucyl-tRNALeu + N-terminal L-arginyl-[protein] = tRNALeu + N-terminal L-leucyl-L-arginyl-[protein]
   note: natural substrates, nucleotide, protein
   ids: BRENDA BR51886
- aspartate/glutamate leucyltransferase (EC 2.3.2.29): L-leucyl-tRNALeu + N-terminal L-glutamyl-[protein] = tRNALeu + N-terminal L-leucyl-L-glutamyl-[protein]
   note: natural substrates, nucleotide, protein
   ids: BRENDA BR51887
- aspartate/glutamate leucyltransferase (EC 2.3.2.29): L-leucyl-tRNALeu + N-terminal L-aspartyl-[protein] = tRNALeu + N-terminal L-leucyl-L-aspartyl-[protein]
   note: natural substrates, nucleotide, protein
   ids: BRENDA BR51888
- lysine/arginine leucyltransferase (EC 2.3.2.6): L-leucyl-tRNALeu + protein = tRNALeu + L-leucyl-protein
   note: natural substrates, nucleotide, protein
   ids: KEGG R03813; BRENDA BS321748
- D-glutamyltransferase (EC 2.3.2.1): D-Glutamine + D-Glutamyl-peptide <=> Ammonia + 5-D-Glutamyl-D-glutamyl-peptide
   note: natural substrates, generic
   ids: KEGG R04012; MetaCyc 2.3.2.1-RXN
- arginyltransferase (EC 2.3.2.8): L-Arginyl-tRNA(Arg) + Protein <=> tRNA(Arg) + L-Arginyl-protein
   note: natural substrates, nucleotide, protein
   ids: KEGG R03862
- gamma-glutamyltransferase (EC 2.3.2.2): Leukotriene C4 + Amino acid <=> Leukotriene D4 + 5-L-Glutamyl amino acid
   note: natural substrates, generic
   ids: KEGG R03867
- D-glutamyltransferase (EC 2.3.2.1): L-Glutamine + D-Glutamyl-peptide <=> Ammonia + 5-L-Glutamyl-D-glutamyl-peptide
   note: natural substrates, generic
   ids: KEGG R04011
- peptidyltransferase (EC 2.3.2.12): Aminoacyl-tRNA + Peptidyl-tRNA <=> tRNA + Peptidyl-aminoacyl-tRNA
   note: natural substrates, generic, nucleotide
   ids: KEGG R04685
- gamma-glutamyltransferase (EC 2.3.2.2): (5-L-Glutamyl)-peptide + Se-Methyl-L-selenocysteine <=> Peptide + gamma-Glutamyl-Se-methylselenocysteine
   note: natural substrates, generic
   ids: KEGG R04935
- L-allo-isoleucyltransferase (EC 2.3.2.28): L-allo-Isoleucyl-[peptidyl-carrier protein] + Peptidyl-carrier protein <=> Peptidyl-carrier protein + L-allo-Isoleucyl-[peptidyl-carrier protein]
   note: natural substrates, protein
   ids: 
- protein-glutamine gamma-glutamyltransferase (EC 2.3.2.13): [protein]-L-glutamine + [protein]-L-lysine = protein with an N6-(gamma-glutamyl)-L-lysine crosslink + ammonium
   note: natural substrates, protein
   ids: MetaCyc 2.3.2.13-RXN
- agaritine gamma-glutamyltransferase (EC 2.3.2.9): agaritine + non-glutamylated glutamyl acceptor = 4-hydroxymethylphenylhydrazine + gamma-glutamylated glutamyl acceptor
   note: natural substrates, generic
   ids: MetaCyc AGARITINE-GAMMA-GLUTAMYLTRANSFERASE-RXN
- alanylphosphatidylglycerol synthase (EC 2.3.2.11): L-alanyl-[tRNAAla] + phosphatidylglycerol = tRNAAla + 3-O-L-alanyl-1-O-phosphatidylglycerol
   note: natural substrates, generic, nucleotide
   ids: MetaCyc ALANYLPHOSPHATIDYLGLYCEROL-SYNTHASE-RXN
- arginyltransferase (EC 2.3.2.8): L-arginyl-[tRNAArg] + protein = tRNAArg + N-terminal arginyl-[protein]
   note: natural substrates, nucleotide, protein
   ids: MetaCyc ARGINYLTRANSFERASE-RXN
- lysyltransferase (EC 2.3.2.3): phosphatidylglycerol + L-lysyl-[tRNALys] = 3-O-L-lysyl-1-O-phosphatidylglycerol + tRNALys
   note: natural substrates, generic, nucleotide
   ids: MetaCyc LYSYLTRANSFERASE-RXN
- peptidyltransferase (EC 2.3.2.12): peptidyl-[tRNA] + charged tRNA = peptidyl-aminoacyl-[tRNA] + uncharged tRNA
   note: natural substrates, generic, nucleotide
   ids: MetaCyc PEPTIDYLTRANSFERASE-RXN
- cyclo(L-leucyl-L-phenylalanyl) synthase (EC 2.3.2.20): L-leucyl-[tRNALeu] + L-phenylalanyl-[tRNAPhe] = tRNALeu + tRNAPhe + cyclo(L-leucyl-L-phenylalanyl) + H+
   note: natural substrates, nucleotide
   ids: MetaCyc RXN-14335
- cyclo(L-tyrosyl-L-tyrosyl) synthase (EC 2.3.2.21): L-phenylalanyl-[tRNAPhe] + L-tyrosyl-[tRNATyr] = cyclo(L-phenylalanyl-L-tyrosyl) + tRNATyr + tRNAPhe + H+
   note: natural substrates, nucleotide
   ids: MetaCyc RXN-15418
- N-terminal E2 ubiquitin-conjugating enzyme (EC 2.3.2.25): [E1 ubiquitin-activating enzyme]-S-ubiquitinyl-L-cysteine + N-terminal amino acyl-[protein] = N-terminal-monoubiquitinyl-[protein] + [E1 ubiquitin-activating enzyme]-L-cysteine + H+
   note: natural substrates, generic, protein
   ids: MetaCyc RXN-15565
- L-allo-isoleucyltransferase (EC 2.3.2.28): L-allo-isoleucyl-[CmaA peptidyl-carrier protein] + holo-[CmaD allo-isoleucyl-carrier-protein] = L-allo-isoleucyl-[CmaD peptidyl-carrier protein] + holo-[CmaA isoleucyl-carrier-protein]
   note: natural substrates, protein
   ids: MetaCyc RXN-16277
- (E3-independent) E2 ubiquitin-conjugating enzyme (EC 2.3.2.24): [E1 ubiquitin-activating enzyme]-S-ubiquitinyl-L-cysteine + [protein]-L-lysine = [E1 ubiquitin-activating enzyme]-L-cysteine + [protein]-N6-monoubiquitinyl-L-lysine + H+
   note: natural substrates, protein
   ids: MetaCyc RXN-16302
- lysine/arginine leucyltransferase (EC 2.3.2.6): L-phenylalanyl-[tRNAPhe] + N-terminal arginyl-[protein] = L-phenylalanyl-L-arginyl-[protein] + tRNAPhe + H+
   note: natural substrates, nucleotide, protein
   ids: MetaCyc RXN-17847
- lysine/arginine leucyltransferase (EC 2.3.2.6): L-phenylalanyl-[tRNAPhe] + N-terminal L-lysyl-[protein] = L-phenylalanyl-L-lysyl-[protein] + tRNAPhe + H+
   note: natural substrates, nucleotide, protein
   ids: MetaCyc RXN-17848
- protein-glutamine gamma-glutamyltransferase (EC 2.3.2.13): [protein]-L-glutamine + serotonin = [protein] N6-[(5-hydroxy-1H-indol-3-yl)ethyl]-L-glutamine + ammonium
   note: natural substrates, protein
   ids: MetaCyc RXN-19236
- RBR-type E3 ubiquitin transferase (EC 2.3.2.31): [E2 ubiquitin-conjugating enzyme]-S-ubiquitinyl-L-cysteine + [protein]-L-lysine = [E2 ubiquitin-conjugating enzyme]-L-cysteine + [protein]-N6-monoubiquitinyl-L-lysine + H+
   note: natural substrates, protein
   ids: MetaCyc RXN-19355
- RCR-type E3 ubiquitin transferase (EC 2.3.2.33): [E2 ubiquitin-conjugating enzyme]-S-ubiquitinyl-L-cysteine + [protein]-L-threonine = [E2 ubiquitin-conjugating enzyme]-L-cysteine + [protein]-3-O-ubiquitinyl-L-threonine
   note: natural substrates, protein
   ids: MetaCyc RXN-19962
-  (EC 2.3.2.v): D-alanyl-[D-alanyl carrier protein] + de(cyclohexane-1-carbonyl-D-alanyl)-thiazinotrienomycin E = de(cyclohexane-1-carbonyl)-thiazinotrienomycin E + holo [D-alanyl carrier protein]
   note: natural substrates, protein
   ids: MetaCyc RXN-20428
- capsaicin synthase (EC 2.3.2.35): 8-methylnonanoyl-coA + vanillylamine = dihydrocapsaicin + coenzyme A + H+
   note: natural substrates
   ids: MetaCyc RXN-21139
- capsaicin synthase (EC 2.3.2.35): (6E)-9-methyldec-6-enoyl-CoA + vanillylamine = homocapsaicin + coenzyme A + H+
   note: natural substrates
   ids: MetaCyc RXN-21140
- capsaicin synthase (EC 2.3.2.35): 9-methyldecanoyl-CoA + vanillylamine = homodihydrocapsaicin + coenzyme A + H+
   note: natural substrates
   ids: MetaCyc RXN-21141
- capsaicin synthase (EC 2.3.2.35): 7-methyloct-6-enoyl-CoA + vanillylamine = norcapsaicin + coenzyme A + H+
   note: natural substrates
   ids: MetaCyc RXN-21142
- capsaicin synthase (EC 2.3.2.35): 7-methyloctanoyl-CoA + vanillylamine = nordihydrocapsacin + coenzyme A + H+
   note: natural substrates
   ids: MetaCyc RXN-21143
- capsaicin synthase (EC 2.3.2.35): (4E)-6-methylhept-4-enoyl-CoA + vanillylamine = nornorcapsaicin + coenzyme A + H+
   note: natural substrates
   ids: MetaCyc RXN-21144
- RING-type E3 ubiquitin transferase (cysteine targeting) (EC 2.3.2.36): [E2 ubiquitin-conjugating enzyme]-S-ubiquitinyl-L-cysteine + [protein]-L-cysteine = [E2 ubiquitin-conjugating enzyme]-L-cysteine + [protein]-S-ubiquitinyl-L-cysteine
   note: natural substrates, protein
   ids: MetaCyc RXN-21857
-  (EC 2.3.2.n): [E2 ubiquitin-conjugating enzyme]-S-ubiquitinyl-L-cysteine + [calmodulin]-L-lysine22 = N6-ubiquitinyl-[calmodulin]-L-lysine22 + [E2 ubiquitin-conjugating enzyme]-L-cysteine + H+
   note: natural substrates, protein
   ids: MetaCyc UBIQUITIN--CALMODULIN-LIGASE-RXN
- arginyltransferase (EC 2.3.2.8): L-arginyl-tRNAArg + alpha-synuclein = tRNAArg + L-arginyl-[alpha-synuclein]
   note: natural substrates, nucleotide
   ids: BRENDA BS457185
- arginyltransferase (EC 2.3.2.8): L-arginyl-tRNAArg + calreticulin = tRNAArg + L-arginyl-[calreticulin]
   note: natural substrates, nucleotide
   ids: BRENDA BS434673
- arginyltransferase (EC 2.3.2.8): L-arginyl-tRNAArg + protein disulfide isomerase = tRNAArg + L-arginyl-[protein disulfide isomerase]
   note: natural substrates, nucleotide
   ids: BRENDA BS434674
- arginyltransferase (EC 2.3.2.8): L-arginyl-tRNAArg + RGS4 protein = tRNAArg + L-arginyl-[RGS4 protein]
   note: natural substrates, nucleotide
   ids: BRENDA BS457188
- arginyltransferase (EC 2.3.2.8): L-arginyl-tRNAArg + BiP/GRP78 protein = tRNAArg + L-arginyl-[BiP/GRP78 protein]
   note: natural substrates, nucleotide
   ids: BRENDA BS434672
- arginyltransferase (EC 2.3.2.8): L-arginyl-tRNAArg + ERF-VII peptide = tRNAArg + L-arginyl-[ERF-VII peptide]
   note: natural substrates, generic, nucleotide
   ids: BRENDA BS457187
- peptidyltransferase (EC 2.3.2.12): Lys-tRNALys + Phe-tRNAPhe = tRNALys + Lys(Phe-tRNA2)
   note: natural substrates, generic, nucleotide
   ids: BRENDA BS457217
- L-allo-isoleucyltransferase (EC 2.3.2.28): L-allo-isoleucyl-[CmaA peptidyl-carrier protein] + holo-[CmaD peptidyl-carrier protein] = L-allo-isoleucyl-[CmaD peptidyl-carrier protein] + holo-[CmaA peptidyl-carrier protein]
   note: natural substrates, generic
   ids: BRENDA BR51224
- ergosteryl-3beta-O-L-aspartate synthase (EC 2.3.2.B17): ergosterol + L-aspartyl-tRNAAsn = ergosteryl-3beta-O-L-aspartate + tRNAAsp
   note: natural substrates, nucleotide
   ids: BRENDA BR53401
- ergosteryl-3beta-O-glycine synthase (EC 2.3.2.B18): ergosterol + glycyl-tRNAGly = ergosteryl-3beta-O-glycine + tRNAGly
   note: natural substrates, nucleotide
   ids: BRENDA BR53402
- ergosteryl-3beta-O-glycine synthase (EC 2.3.2.B18): ergosterol + L-glycyl-tRNAGly = ergosteryl-3beta-O-glycine + tRNAGly
   note: natural substrates, generic, nucleotide
   ids: BRENDA BS460187
- protein-glutamine gamma-glutamyltransferase (EC 2.3.2.13): fibrinogen-bound gamma-glutamine + 5-(biotinamido)pentylamine = fibrinogen N5-(biotinamido)pentyl-glutamine + NH3
   note: natural substrates
   ids: BRENDA BS419416
- protein-glutamine gamma-glutamyltransferase (EC 2.3.2.13): Alfa-crystallin B glutamine + pentylamine = Alfa-crystallin B N5-pentylglutamine + NH3
   note: natural substrates
   ids: BRENDA BS457093
- protein-glutamine gamma-glutamyltransferase (EC 2.3.2.13): cornifin-A glutamine + pentylamine = cornifin-A N5-pentylglutamine + NH3
   note: natural substrates
   ids: BRENDA BS457138
- protein-glutamine gamma-glutamyltransferase (EC 2.3.2.13): desmoplakin glutamine + pentylamine = desmoplakin N5-pentylglutamine + NH3
   note: natural substrates
   ids: BRENDA BS457150
- protein-glutamine gamma-glutamyltransferase (EC 2.3.2.13): epiplakin glutamine + pentylamine = epiplakin N5-pentylglutamine + NH3
   note: natural substrates
   ids: BRENDA BS457157
- protein-glutamine gamma-glutamyltransferase (EC 2.3.2.13): hornein glutamine + pentylamine = hornein N5-pentylglutamine + NH3
   note: natural substrates
   ids: BRENDA BS457179
- protein-glutamine gamma-glutamyltransferase (EC 2.3.2.13): involucrin glutamine + pentylamine = involucrin N5-pentylglutamine + NH3
   note: natural substrates
   ids: BRENDA BS457181
- protein-glutamine gamma-glutamyltransferase (EC 2.3.2.13): junction plakoglobin glutamine + pentylamine = junction plakoglobin N5-pentylglutamine + NH3
   note: natural substrates
   ids: BRENDA BS457182
- protein-glutamine gamma-glutamyltransferase (EC 2.3.2.13): kallikrein-10 glutamine + pentylamine = kallikrein-10 N5-pentylglutamine + NH3
   note: natural substrates
   ids: BRENDA BS457183
- protein-glutamine gamma-glutamyltransferase (EC 2.3.2.13): plasminogen activator inhibitor 2 glutamine + pentylamine = plasminogen activator inhibitor 2 N5-pentylglutamine + NH3
   note: natural substrates
   ids: BRENDA BS457241
- protein-glutamine gamma-glutamyltransferase (EC 2.3.2.13): protein S100A10 glutamine + pentylamine = protein S100A10 N5-pentylglutamine + NH3
   note: natural substrates
   ids: BRENDA BS457247
- protein-glutamine gamma-glutamyltransferase (EC 2.3.2.13): SPR2D glutamine + pentylamine = SPR2D N5-pentylglutamine + NH3
   note: natural substrates
   ids: BRENDA BS457265
- arginyltransferase (EC 2.3.2.8): L-arginyl-tRNAArg + acceptor protein = tRNAArg + L-arginyl-[acceptor protein]
   note: natural substrates, generic, nucleotide, protein
   ids: BRENDA BS321755
- peptidyltransferase (EC 2.3.2.12); L,D-transpeptidase (EC 2.3.2.B14): peptidyl-tRNA1 + alpha-aminoacyl-tRNA2 = tRNA1 + peptidyl-amino-tRNA2
   note: natural substrates, generic, nucleotide
   ids: BRENDA BS321573
- peptidyltransferase (EC 2.3.2.12): peptidyl-tRNA1 + aminoacyl-tRNA2 = tRNA1 + peptidyl(aminoacyl-tRNA2)
   note: natural substrates, nucleotide
   ids: BRENDA BR44106
- D-glutamyltransferase (EC 2.3.2.1): L(or D)-glutamine + (gamma-D-glutamyl)n-[peptide] = NH3 + (gamma-D-glutamyl)n+1-[peptide]
   note: natural substrates, generic, polymer
   ids: BRENDA BR44103
- lysine/arginine leucyltransferase (EC 2.3.2.6): L-phenylalanyl-tRNA(Leu) + L-arginyl-peptide = tRNA(Leu) + L-phenylalanyl-L-arginyl-protein
   note: natural substrates, nucleotide
   ids: BRENDA BS419448
- gamma-glutamyltransferase (EC 2.3.2.2): lentinic acid + amino acid = desglutamyl lentinic acid + 5-L-glutamylamino acid
   note: natural substrates, generic
   ids: BRENDA BS321670
- phenylhydrazine ureidoglycolyl transferase (EC 2.3.2.B3): phenylhydrazine + (S)-ureidoglycolate = 1-[(1S)-hydroxy-2-oxo-2-(2-phenylhydrazinyl)ethyl]urea + H2O
   note: natural substrates
   ids: BRENDA BR49891
- lipid II:alanine alanyl transferase (EC 2.3.2.B1): UDP-MurNAc-L-alanyl-gamma-D-glutamyl-L-lysyl-D-alanyl-D-alanine + L-alanyl-tRNA = UDP-MurNAc-L-alanyl-gamma-D-glutamyl-L-lysyl(N6-L-alanyl)-D-alanyl-D-alanine + tRNA
   note: natural substrates, nucleotide
   ids: BRENDA BR49711
- alanyl-lipid II:alanine alanyl transferase (EC 2.3.2.B2): UDP-MurNAc-L-alanyl-gamma-D-glutamyl-L-lysyl(N6-L-alanyl)-D-alanyl-D-alanine + L-alanyl-tRNA = UDP-MurNAc-L-alanyl-gamma-D-glutamyl-L-lysyl(N6-L-alanyl-L-alanyl)-D-alanyl-D-alanine + tRNA
   note: natural substrates, nucleotide
   ids: BRENDA BR49712
- cyclo-(L-Trp-L-Trp) synthase (EC 2.3.2.B16): L-tryptophanyl-tRNATrp + L-alanyl-tRNAAla = tRNATrp + tRNAAla + cyclo(L-tryptophanyl-L-alanyl)
   note: natural substrates, nucleotide
   ids: BRENDA BS457209
- protein-glutamine gamma-glutamyltransferase (EC 2.3.2.13): protein glutamine + 5-hydroxytryptamine = protein N5-(5-hydroxy)tryptaminyl-glutamine + NH3
   note: natural substrates, protein
   ids: BRENDA BS457245
- cyclo-(L-Trp-L-Trp) synthase (EC 2.3.2.B16): L-tryptophanyl-tRNATrp + L-leucyl-tRNALeu = tRNATrp + tRNALeu + cyclo(L-tryptophanyl-L-leucyl)
   note: natural substrates, nucleotide
   ids: BRENDA BS457210
- protein-glutamine gamma-glutamyltransferase (EC 2.3.2.13): Cbz-Gln-Gly + alkylamine = Cbz-Glu-Gly + NH3
   note: natural substrates, generic
   ids: BRENDA BS434629
- protein-glutamine gamma-glutamyltransferase (EC 2.3.2.13): alpha-synuclein glutamine + alkylamine = alpha-synuclein N5-alkylglutamine + NH3
   note: natural substrates, generic
   ids: BRENDA BS457097
- protein-glutamine gamma-glutamyltransferase (EC 2.3.2.13): protein-bound gamma-glutamine + alkylamine = protein N5-alkylglutamine + NH3
   note: natural substrates, generic, protein
   ids: BRENDA BS321582
- protein-glutamine gamma-glutamyltransferase (EC 2.3.2.13): fibronectin-bound gamma-glutamine + alkylamine = fibronectin N5-alkylglutamine + NH3
   note: natural substrates, generic
   ids: BRENDA BS419417
- protein-glutamine gamma-glutamyltransferase (EC 2.3.2.13): plugin glutamine + alkylamine = plugin N5-alkylglutamine + NH3
   note: natural substrates, generic
   ids: BRENDA BS434724
- protein-glutamine gamma-glutamyltransferase (EC 2.3.2.13): [amyloid-beta]-L-glutamine + alkylamine = [amyloid-beta]-N5-alkyl-L-glutamine + NH3
   note: natural substrates, generic
   ids: BRENDA BS434894
- protein-glutamine gamma-glutamyltransferase (EC 2.3.2.13): [protein]-L-glutamine + alkylamine = [protein]-N5-alkyl-L-glutamine + NH3
   note: natural substrates, generic
   ids: BRENDA BS434905
- protein-glutamine gamma-glutamyltransferase (EC 2.3.2.13): alpha-casein glutamine + alkylamine = alpha-casein N5-alkylglutamine + NH3
   note: natural substrates, generic
   ids: BRENDA BS457095
- protein-glutamine gamma-glutamyltransferase (EC 2.3.2.13): ApoE glutamine + alkylamine = ApoE N5-alkylglutamine + NH3
   note: natural substrates, generic
   ids: BRENDA BS457100
- protein-glutamine gamma-glutamyltransferase (EC 2.3.2.13): beta-crystallin glutamine + alkylamine = beta-crystallin N5-alkylglutamine + NH3
   note: natural substrates, generic
   ids: BRENDA BS457119
- protein-glutamine gamma-glutamyltransferase (EC 2.3.2.13): casein glutamine + alkylamine = casein N5-alkylglutamine + NH3
   note: natural substrates, generic
   ids: BRENDA BS457123
- protein-glutamine gamma-glutamyltransferase (EC 2.3.2.13): collagen glutamine + alkylamine = collagen N5-alkylglutamine + NH3
   note: natural substrates, generic
   ids: BRENDA BS457137
- protein-glutamine gamma-glutamyltransferase (EC 2.3.2.13): fibronectinglutamine + alkylamine = fibronectin N5-alkylglutamine + NH3
   note: natural substrates, generic
   ids: BRENDA BS457159
- protein-glutamine gamma-glutamyltransferase (EC 2.3.2.13): gelatin glutamine + alkylamine = gelatin N5-alkylglutamine + NH3
   note: natural substrates, generic
   ids: BRENDA BS457170
- protein-glutamine gamma-glutamyltransferase (EC 2.3.2.13): gliadin glutamine + alkylamine = gliadin N5-alkylglutamine + NH3
   note: natural substrates, generic
   ids: BRENDA BS457175